Organism: Rhodospirillales
Source: RegPrecise 3
Regulator type: Transcription factor
Regulation mode: repressor (activator)
Genomes: Magnetospirillum magnetotacticum MS-1 (5 genes); Magnetospirillum magneticum AMB-1 (5 genes)
Most common sites: CCGCTATATTGTCGAGATAAATACCGA, TCGCTATATACCTTAACTACATTTCGT, TCGTAATATAGTGTGGCTACATGACGA, TCGGTATTTATCTCGACAATATAGCGG, TCGAAATGTAGTTCATGTATATAGCGA, TCGTCATATAGTGCGCATACATGACGA

Regulated gene orthologs, most conserved first:
- modA (Molybdenum ABC transporter, periplasmic molybdenum-binding protein ModA (TC 3.A.1.8.1)): 2 of 2 genomes (Magn03010295, amb2951)
- modD (Molybdenum transport system protein ModD): 2 of 2 genomes (Magn03010293, amb2953)
- modE (Molybdate-responsive transcriptional regulator ModE): 2 of 2 genomes (Magn03009350, amb2949)
- modX (Predicted molibdenum binding protein): 2 of 2 genomes (Magn03010296, amb2950)
- modQ1 (Predicted molybdenum delivery protein): 1 of 2 genomes (Magn03010294)
- modQ2 (Predicted molybdenum delivery protein): 1 of 2 genomes (amb2952)

Regulog: ModE - Rhodospirillales
Biological process: Molybdopterin biosynthesis
Effector: Molybdate
Regulator family: ModE
